7-cyano-7-deazaguanine biosynthesis in Yersinia enterocolitica serotype O:8 / biotype 1B (strain NCTC 13174 / 8081)

Class: Purine metabolism

Member: 7-cyano-7-deazaguanine synthase, gene queC (YE3127), UniProt A1JNM3, EC 6.3.4.20
  7-carboxy-7-carbaguanine + NH4(+) + 2 ATP => 7-cyano-7-carbaguanine + 2 AMP + 2 diphosphate + 2 H(+) [RHEA:27982]
  7-carboxy-7-carbaguanine + ATP + H(+) => 7-carboxyadenylyl-7-carbaguanine + diphosphate [RHEA:85175]
  7-carboxyadenylyl-7-carbaguanine + NH4(+) => 7-amido-7-carbaguanine + AMP + 2 H(+) [RHEA:85179]
  7-amido-7-carbaguanine + ATP => 7-iminomethyladenylyl-7-carbaguanine + diphosphate [RHEA:85183]
  7-iminomethyladenylyl-7-carbaguanine => 7-cyano-7-carbaguanine + AMP + H(+) [RHEA:85187]
  Cofactors: Zn(2+)
  Function: Catalyzes the ATP-dependent conversion of 7-carboxy-7-deazaguanine (CDG) to 7-cyano-7-deazaguanine (preQ(0)).
  Evidence for the pathway: by sequence model
